EC 1.4.3.22: diamine oxidase (BRENDA) (part 2 of 5)

Vianello, F.; Di Paolo, M.L.; Stevanato, R.; Gasparini, R.; Rigo, A. Purification and characterization of amine oxidase from soybean seedlings (1993), Arch. Biochem. Biophys., 307, 35-39.
Organisms: Glycine max
Substrates and products: 1,4-diaminobutane + H2O + O2 -> 4-aminobutanal + NH3 + H2O2; cadaverine + H2O + O2 <=> 5-aminopentanal + NH3 + H2O2; RCH2NH2 + H2O + O2 -> RCHO + NH3 + H2O2; spermidine + H2O + O2 -> ?
Inhibitors (-): 1,4-diaminocyclohexane (5 mM, 69% inhibition); aminoguanidine; aniline (10 mM, 43% inhibition); cyanide; Cyclohexylamine (10 mM, 93% inhibition); Dicyclohexylamine (10 mM, 79% inhibition); diethyldithiocarbamate; piperidine (10 mM, 55% inhibition); Semicarbazide
Ki: 0.045 mM for Cyclohexylamine; 0.78 mM for Dicyclohexylamine; 1.2 mM for piperidine; 5 mM for aniline
KM: 0.065 mM for cadaverine; 0.19 mM for putrescine; 5.9 mM for spermidine
kcat: 163 s-1 for putrescine; 193 s-1 for spermidine; 498 s-1 for cadaverine
Specific activity: 263 µmol/min/mg
Source tissue: seed
Post-translational modification: glycoprotein (heterogenity may be due to carbohydrate moiety)
Subunits: x * 77000, SDS-PAGE
Molecular weight: 77000 Da (x * 77000, SDS-PAGE); 113000 Da (gel filtration)
pH stability: 5-7 (slight decrease in activity, complete loss at pH 4 and pH 8)
Stability: unstable at low ionic strenght, half-life of 8 d in 5 mM potassium phosphate, pH 7.0, at 4°C, 33 d if 100 mM NaCl is added, unstable if 0.01% n-octyl-beta-D-glucopyranoside or 0.1% Triton X-100 are added, loss of 25% activity after 5 d
Storage: -80°C, 5 mM potassium phosphate, pH 7.0, 100 mM NaCl, 2 months, no loss of activity

Medda, R.; Padiglia, A.; Pedersen, J.Z.; Rotilio, G.; Agro, A.F.; Floris, G. The reaction mechanism of copper amine oxidase: detection of intermediates by the use of substrates and inhibitors (1995), Biochemistry, 34, 16375-16381.
Organisms: Lens culinaris
Substrates and products: 4-dimethylaminomethylbenzylamine + H2O + O2 <=> 4-dimethylaminomethylbenzaldehyde + NH3 + H2O2; RCH2NH2 + H2O + O2 -> RCHO + NH3 + H2O2
Cofactors: 2,4,5-trihydroxyphenylalanine quinone
Metals and ions: copper (removed from enzyme by treatment with diethyldithiocarbamate)
Inhibitors (-): 2-methylbenzothiazoline hydrazone (competitive inhibition)
Ki: 0.2 mM for 2-methylbenzothiazoline hydrazone
kcat: 0.000233 s-1 for 4-dimethylaminomethylbenzylamine; 155 s-1 for putrescine
Specific activity: 100 µmol/min/mg (approx. value)

Schilling, B.; Lerch, K. Amine oxidases from Aspergillus niger: identification of a novel flavin-dependent enzyme (1995), Biochim. Biophys. Acta, 1243, 529-537.
Organisms: Aspergillus niger
Protein: AO-I (Q12556)
Substrates and products: 1,4-methylhistamine + H2O + O2 -> ?; 2-(3,4-dihydroxyphenyl)-ethylamine + H2O + O2 -> 3,4-dihydroxyphenylacetaldehyde + NH3 + H2O2; 2-phenylethylamine + H2O + O2 -> 2-phenylethanal + NH3 + H2O2; aminobutane + H2O + O2 -> butanal + NH3 + H2O2; aminohexane + H2O + O2 -> hexanal + NH3 + H2O2; aminopentane + H2O + O2 -> pentanal + NH3 + H2O2; aminopropane + H2O + O2 -> propanal + NH3 + H2O2; benzylamine + H2O + O2 -> benzaldehyde + NH3 + H2O2; histamine + H2O + O2 -> (imidazol-4-yl)acetaldehyde + NH3 + H2O2; norepinephrine + H2O + O2 -> ?; octopamine + H2O + O2 -> ?; RCH2NH2 + H2O + O2 -> RCHO + NH3 + H2O2; serotonin + H2O + O2 -> ?; tryptamine -> ?; tyramine + H2O + O2 -> 4-hydroxyphenylethanal + NH3 + H2O2
Cofactors: 2,4,5-trihydroxyphenylalanine quinone
KM: 0.1 mM for tryptamine; 0.12 mM for tyramine; 0.12 mM for 2-Phenylethylamine; 0.14 mM for 1,4-methylhistamine; 0.2 mM for aminohexane; 0.24 mM for benzylamine; 0.29 mM for serotonin; 0.35 mM for aminopentane; 0.36 mM for octopamine; 0.6 mM for dopamine; 0.6 mM for histamine; 0.6 mM for aminobutane; 1.05 mM for norepinephrine; 1.6 mM for Aminopropane
kcat: 37 s-1 for benzylamine; 65 s-1 for norepinephrine; 68 s-1 for 1,4-methylhistamine; 80 s-1 for tyramine; 95 s-1 for histamine; 100 s-1 for tryptamine; 122 s-1 for octopamine; 132 s-1 for Aminopropane; 132 s-1 for aminobutane; 135 s-1 for dopamine; 136 s-1 for serotonin; 137 s-1 for 2-Phenylethylamine; 142 s-1 for aminopentane; 159 s-1 for aminohexane
Specific activity: 45400 µmol/min/mg

Suzuki, Y. Purification and characterization of diamine oxidase from Triticum aestivum shoots (1996), Phytochemistry, 42, 291-293.
Organisms: Triticum aestivum
Substrates and products: 1,3-diaminopropane + H2O + O2 -> 3-aminopropanal + NH3 + H2O2; 1,4-diaminobutane + H2O + O2 -> 4-aminobutanal + NH3 + H2O2; 1,5-diaminopentane + H2O + O2 -> 5-aminopentanal + NH3 + H2O2; RCH2NH2 + H2O + O2 -> RCHO + NH3 + H2O2
Inhibitors (-): 1,4-phenanthroline (1 mM, 71% inhibition); 2,2'-dipyridyl (1 mM, 74% inhibition); N-ethylmaleimide (1 mM, 90% inhibition); p-chloromercuriphenylsulfonate (1 mM, complete inhibition)
KM: 0.25 mM for 1,3-diaminopropane; 0.435 mM for putrescine
Specific activity: 0.023 µmol/min/mg
Source tissue: shoot
Subunits: dimer (2 * 58000, SDS-PAGE)
Molecular weight: 58000 Da (2 * 58000, SDS-PAGE); 110000 Da (gel filtration)

Frebort, I.; Tamaki, H.; Ishida, H.; Pec, P.; Luhova, L.; Tsuno, H.; Halata, M.; Asano, Y.; Kato, Y.; et al. Two distinct quinoprotein amine oxidases are induced by n-butylamine in the mycelia of Aspergillus niger AKU 3302. Purification, characterization, cDNA cloning and sequencing (1996), Eur. J. Biochem., 237, 255-265.
Organisms: Aspergillus niger
Protein: AO-I (Q12556)
Substrates and products: (E,Z)-1,4-diamino-2-butene + H2O + O2 -> 4-aminobut-2-enal + NH3 + H2O2; 1,4-diaminobutane + H2O + O2 -> 4-aminobutanal + NH3 + H2O2; 1,5-diaminopentane + H2O + O2 -> 5-aminopentanal + NH3 + H2O2; aminobutane + H2O + O2 -> butanal + NH3 + H2O2; aminohexane + H2O + O2 -> hexanal + NH3 + H2O2; benzylamine + H2O + O2 -> benzaldehyde + NH3 + H2O2; histamine + H2O + O2 -> (imidazol-4-yl)acetaldehyde + NH3 + H2O2; p-dimethylaminomethylbenzylamine + H2O + O2 -> p-dimethylaminomethylbenzaldehyde + NH3 + H2O2; RCH2NH2 + H2O + O2 -> RCHO + NH3 + H2O2; tyramine + H2O + O2 -> 4-hydroxyphenylethanal + NH3 + H2O2
Cofactors: 2,4,5-trihydroxyphenylalanine quinone
Metals and ions: copper (0.09-0.2 copper atoms per subunit); copper (0.5 copper atoms per subunit)
Inhibitors (-): (E)-1,4-diamino-2-butene (0.1 mM, 72% and 87% inhibition; 0.1 mM, 72% and 87% inhibition); (Z)-1,4-diamino-2-butene (0.1 mM, 28% inhibition; 0.1 mM, 28% inhibition); 1,4-phenanthroline; 1,5-Diamino-3-pentanone (1 mM, 50% inhibition; 1 mM, 50% inhibition); 1-amino-3-phenyl-3-propanone; 2,2'-dipyridyl; 2,4-Dinitrophenylhydrazine (1 mM, complete inhibition; 1 mM, complete inhibition); p-Nitrophenylhydrazine (1 mM, complete inhibition; 1 mM, complete inhibition); phenylhydrazine (1 mM, complete inhibition; 1 mM, complete inhibition); Quinacrine (0.1 mM, 73% inhibition; 67% inhibition); sanguinarine (0.1 mM, 65% inhibition; 0.1 mM, 65% inhibition)
KM: 0.15 mM for aminohexane
Specific activity: 0.72 µmol/min/mg (aminoheptane); 1.74 µmol/min/mg (aminoheptane); 2.76 µmol/min/mg (benzylamine); 7.68 µmol/min/mg (aminoheptane)
Source tissue: mycelium
Post-translational modification: glycoprotein (less than 0.8%); glycoprotein (less than 0.3%)
Subunits: dimer (2 * 75000, SDS-PAGE, deduced from nucleotide sequence); monomer (1 * 80000, SDS-PAGE)
Molecular weight: 75000 Da (2 * 75000, SDS-PAGE, deduced from nucleotide sequence); 80000 Da (gel filtration); 150000 Da (gel filtration)
pH optimum: 7.5

Zajoncova, L.; Sebela, M.; Frebort, I.; Faulhammer, H.G.; Navratil, M.; Pec, P. Quinoprotein amine oxidase from sainfoin seedlings (1997), Phytochemistry, 45, 239-242.
Organisms: Onobrychis viciifolia
Substrates and products: 1,4-diaminobutane + H2O + O2 -> 4-aminobutanal + NH3 + H2O2; 1,5-diaminopentane + H2O + O2 -> 5-aminopentanal + NH3 + H2O2; RCH2NH2 + H2O + O2 -> RCHO + NH3 + H2O2
Cofactors: 2,4,5-trihydroxyphenylalanine quinone (irreversible inactivation with p-nitrophenylhydrazine gives rise to a coloured enzyme p-nitrophenylhydrazone indicating dopaquinone as cofactor)
Inhibitors (-): (Z)-1,4-diamino-2-butene; 1,4-phenanthroline; 2,2'-dipyridyl; aminoguanidine; chinconine; L-lobeline; phenylhydrazine
KM: 0.09 mM for cadaverine; 0.24 mM for putrescine
Specific activity: 135 µmol/min/mg (cadaverine)
Source tissue: seedling
Subunits: dimer (2 * 77000, SDS-PAGE)
Molecular weight: 77000 Da (2 * 77000, SDS-PAGE); 145000 Da (a small percentage appears as 290000 Da aggregate, gel filtration)
Thermal stability: 60 °C (5 min at pH 7.0, no loss of activity)
Purification: CM-23-cellulose, hydroxyapatite, Sephacryl S 300-HR

Federico, R.; Angelini, R.; Ercolini, L.; Venturini, G.; Mattevi, A.; Ascenzi, P. Competitive inhibition of swine kidney copper amine oxidase by drugs: amiloride, clonidine, and gabexate mesylate (1997), Biochem. Biophys. Res. Commun., 240, 150-152.
Organisms: Sus scrofa
Substrates and products: RCH2NH2 + H2O + O2 -> RCHO + NH3 + H2O2
Inhibitors (-): adenosine 3',5'-AMP; amiloride (diuretic drug, competitive vs. agmatine and putrescine oxidation); clonidine (antihypertensive drug, competitive vs. agmatine and putrescine oxidation); gabexate mesylate (anti coagulant drug, competitive vs. agmatine and putrescine oxidation)
Ki: 0.01 mM for adenosine 3',5'-AMP; 0.027 mM for gabexate mesylate; 0.9 mM for clonidine

Moller, S.G.; McPherson, M.J. Developmental expression and biochemical analysis of the Arabidopsis atao1 gene encoding an H2O2-generating diamine oxidase (1998), Plant J., 13, 781-791.
Organisms: Arabidopsis thaliana
Substrates and products: RCH2NH2 + H2O + O2 -> RCHO + NH3 + H2O2
Source tissue: leaf (expression in developing leaves); root (expression in root cap cells); xylem
Cloning: expression in Sf9 insect cells

Sebela, M.; Luhova, L.; Frebort, I.; Faulhammer, H.G.; Hirota, S.; Zajoncova, L.; Stuzka, V.; Pec, P. Analysis of the active sites of copper/topa quinone-containing amine oxidases from Lathyrus odoratus and L. sativus seedlings (1998), Phytochem. Anal., 9, 211-222.
Organisms: Lathyrus odoratus, Lathyrus sativus
Protein: sweet pea [Lathyrus odoratus]; grass pea [Lathyrus sativus]
Substrates and products: (E)-1,4-diamino-2-butene + H2O + O2 <=> 4-aminobut-2-enal + NH3 + H2O2 [Lathyrus sativus, Lathyrus odoratus]; (E,Z)-1,4-diamino-2-butene + H2O + O2 -> 4-aminobut-2-enal + NH3 + H2O2 [Lathyrus sativus, Lathyrus odoratus]; 1,4-diaminobutane + H2O + O2 -> 4-aminobutanal + NH3 + H2O2 [Lathyrus sativus, Lathyrus odoratus]; 1,5-diaminopentane + H2O + O2 -> 5-aminopentanal + NH3 + H2O2 [Lathyrus sativus, Lathyrus odoratus]; 1,6-diaminohexane + H2O + O2 -> 6-aminohexanal + NH3 + H2O2 [Lathyrus sativus, Lathyrus odoratus]; 2-hydroxyputrescine + H2O + O2 -> 2-hydroxy-4-aminobutanal + H2O2 + NH3 [Lathyrus sativus, Lathyrus odoratus]; 3-hydroxycadaverine + H2O + O2 -> 3-hydroxy-4-aminopentanal + H2O2 + NH3 [Lathyrus sativus, Lathyrus odoratus]; agmatine -> ? [Lathyrus sativus, Lathyrus odoratus]; cystamine + H2O + O2 -> 2-mercaptoethanal + H2O2 + NH3 [Lathyrus sativus, Lathyrus odoratus]; p-dimethylaminomethylbenzylamine + H2O + O2 -> p-dimethylaminomethylbenzaldehyde + NH3 + H2O2 [Lathyrus sativus, Lathyrus odoratus]; RCH2NH2 + H2O + O2 -> RCHO + NH3 + H2O2 (very low activity with: 2-phenylethylamine, tryptamine, histamine, N1-naphthylethylenediamine, dopamine, spermine, benzylamine or homoveratrylamine) [Lathyrus sativus, Lathyrus odoratus]; spermidine + H2O + O2 -> ? [Lathyrus sativus, Lathyrus odoratus]; tyramine + H2O + O2 -> 4-hydroxyphenylethanal + NH3 + H2O2 [Lathyrus sativus, Lathyrus odoratus]
Inhibitors (-): 1,4-Diamino-2-butanone [Lathyrus odoratus, Lathyrus sativus]; 1,5-Diamino-3-pentanone [Lathyrus odoratus, Lathyrus sativus]; 2,2'-dipyridiyl [Lathyrus odoratus]; 2,2'-dipyridyl [Lathyrus odoratus]; aminoacetonitrile [Lathyrus odoratus, Lathyrus sativus]; aminoguanidine [Lathyrus odoratus, Lathyrus sativus]; beta-aminopropionitrile [Lathyrus odoratus, Lathyrus sativus]; hydroxylamine [Lathyrus odoratus, Lathyrus sativus]; Hydroxyquinoline [Lathyrus odoratus, Lathyrus sativus]; o-phenanthroline [Lathyrus odoratus, Lathyrus sativus]; triethyltetramine [Lathyrus odoratus, Lathyrus sativus]
Ki: 0.02 mM for 1,4-Diamino-2-butanone [Lathyrus sativus, Lathyrus odoratus]; 0.026 mM for 1,5-Diamino-3-pentanone [Lathyrus sativus, Lathyrus odoratus]; 0.5 mM for aminoguanidine (apparent value) [Lathyrus sativus, Lathyrus odoratus]; 0.5 mM for aminoacetonitrile (apparent value) [Lathyrus sativus, Lathyrus odoratus]; 2 mM for triethylentetramine [Lathyrus sativus, Lathyrus odoratus]; 6.5 mM for beta-aminopropionitrile [Lathyrus sativus]; 9 mM for beta-aminopropionitrile [Lathyrus odoratus]; 14 mM for diethylentriamine [Lathyrus odoratus]; 16 mM for o-phenanthroline [Lathyrus sativus]; 16 mM for diethylentriamine [Lathyrus odoratus]; 18 mM for o-phenanthroline [Lathyrus odoratus]; 20 mM for Hydroxyquinoline [Lathyrus sativus]; 35 mM for Hydroxyquinoline [Lathyrus odoratus]; 50 mM for 2,2'-dipyridiyl [Lathyrus odoratus]; 75 mM for 2,2'-dipyridyl [Lathyrus odoratus]
KM: 0.09 mM for 3-hydroxycadaverine [Lathyrus sativus, Lathyrus odoratus]; 0.1 mM for cystamine [Lathyrus sativus, Lathyrus odoratus]; 0.1 mM for (E)-1,4-diamino-2-butene [Lathyrus sativus, Lathyrus odoratus]; 0.11 mM for 1,6-diaminohexane [Lathyrus sativus, Lathyrus odoratus]; 0.13 mM for cadaverine [Lathyrus sativus, Lathyrus odoratus]; 0.3 mM for putrescine [Lathyrus sativus, Lathyrus odoratus]; 0.5 mM for agmatine [Lathyrus sativus, Lathyrus odoratus]; 0.67 mM for 2-hydroxyputrescine [Lathyrus sativus, Lathyrus odoratus]; 1.45 mM for spermidine [Lathyrus sativus]; 1.67 mM for spermidine [Lathyrus odoratus]
Specific activity: 48.61 µmol/min/mg [Lathyrus odoratus]; 64.25 µmol/min/mg [Lathyrus sativus]
Source tissue: seedling [Lathyrus sativus, Lathyrus odoratus]
Post-translational modification: glycoprotein (13% neutral sugars) [Lathyrus sativus]; glycoprotein (10.6% neutral sugars) [Lathyrus odoratus]
Subunits: dimer (2 * 72000, SDS-PAGE) [Lathyrus sativus, Lathyrus odoratus]
Molecular weight: 72000 Da (2 * 72000, SDS-PAGE) [Lathyrus sativus, Lathyrus odoratus]; 140000 Da (gel filtration) [Lathyrus odoratus]
pH optimum: 6.8-7.8 (depending on substrate) [Lathyrus sativus, Lathyrus odoratus]
Purification: ammonium sulfate, heat denaturation, DEAE-cellulose, hydroxyapatite, Sephacryl S-300 HR [Lathyrus sativus, Lathyrus odoratus]

di Paolo, M.L.; Stevanato, R.; Corazza, A.; Vianello, F.; Lunelli, L.; Scarpa, M.; Rigo, A. Electrostatic compared with hydrophobic interactions between bovine serum amine oxidase and its substrates (2003), Biochem. J., 371, 549-556.
Organisms: Bos taurus
Substrates and products: 1,3-diaminopropane + H2O + O2 -> 3-aminopropanal + NH3 + H2O2; 1,8-diaminooctane + H2O + O2 -> 8-aminooctanal + NH3 + H2O2; 1-aminobutane + H2O + O2 -> butanal + NH3 + H2O2; 1-aminononane + H2O + O2 -> nonanal + NH3 + H2O2; benzylamine + H2O + O2 -> benzaldehyde + NH3 + H2O2; N8-acetylspermidine + H2O + O2 -> ?; spermidine + H2O + O2 -> ?; spermine + H2O + O2 -> ?
KM: 0.00036 mM for 1,8-diaminooctane (pH 7.2, 37°C); 0.0087 mM for 1-aminononane (pH 7.2, 37°C); 0.02 mM for spermine (pH 7.2, 37°C); 0.225 mM for spermidine (pH 7.2, 37°C); 0.64 mM for N8-Acetylspermidine (pH 7.2, 37°C); 1.5 mM for benzylamine (pH 7.2, 37°C); 2.5 mM for 1-aminobutane (pH 7.2, 37°C); 17 mM for 1,3-diaminopropane (pH 7.2, 37°C)
kcat: 0.3 s-1 for 1,3-diaminopropane (pH 7.2, 37°C); 0.4 s-1 for 1-aminononane (pH 7.2, 37°C); 0.6 s-1 for N8-Acetylspermidine (pH 7.2, 37°C); 0.9 s-1 for benzylamine (pH 7.2, 37°C); 0.9 s-1 for 1,8-diaminooctane (pH 7.2, 37°C); 1.2 s-1 for 1-aminobutane (pH 7.2, 37°C); 1.8 s-1 for spermidine (pH 7.2, 37°C); 2.1 s-1 for spermine (pH 7.2, 37°C)
Source tissue: serum

Pietrangeli, P.; Nocera, S.; Federico, R.; Mondovi, B.; Morpurgo, L. Inactivation of copper-containing amine oxidases by turnover products (2004), Eur. J. Biochem., 271, 146-152.
Organisms: Lathyrus cicera
Substrates and products: 2-aminomethylpyridine + H2O + O2 -> 2-pyridincarbaldehyde + NH3 + H2O2; agmatine + H2O + O2 -> ?; benzylamine + H2O + O2 -> benzaldehyde + NH3 + H2O2; cadaverine + H2O + O2 -> ?; histamine + H2O + O2 -> (imidazol-4-yl)acetaldehyde + NH3 + H2O2; putrescine + H2O + O2 -> ?; spermidine + H2O + O2 -> ?; spermine + H2O + O2 -> ?; tyramine + H2O + O2 -> 4-hydroxyphenylethanal + NH3 + H2O2
Inhibitors (-): H2O2 (inactivation by turnover products is a slow reaction of the reduced protein with H2O2 subsequent to turnover and occurs in a similar way for all amines)
kcat: 0.47 s-1 for 2-aminomethylpyridine (pH 7.2, 25°C); 3.7 s-1 for benzylamine (pH 7.2, 25°C); 10.3 s-1 for histamine (pH 7.2, 25°C); 28.3 s-1 for spermine (pH 7.2, 25°C); 32.9 s-1 for tyramine (pH 7.2, 25°C); 45.9 s-1 for agmatine (pH 7.2, 25°C); 100 s-1 for spermidine (pH 7.2, 25°C); 159 s-1 for cadaverine (pH 7.2, 25°C); 262 s-1 for putrescine (pH 7.2, 25°C)
Specific activity: 70 µmol/min/mg
Names used: LCAO

Elmore, B.O.; Bollinger, J.A.; Dooley, D.M. Human kidney diamine oxidase: heterologous expression, purification, and characterization (2002), J. Biol. Inorg. Chem., 7, 565-579.
Organisms: Homo sapiens
Substrates and products: 1,3-diaminopropane + H2O + O2 -> 3-aminopropanal + NH3 + H2O2; 1,6-diaminohexane + H2O + O2 -> 6-aminohexanal + NH3 + H2O2; 1-methylhistamine + H2O + O2 -> ?; cadaverine + H2O + O2 -> ?; ethylenediamine + H2O + O2 -> ?; histamine + H2O + O2 -> (imidazol-4-yl)acetaldehyde + NH3 + H2O2; L-lysine methyl ester + H2O + O2 -> ?; p-dimethylaminomethylbenzylamine + H2O + O2 -> ?; putrescine + H2O + O2 -> ?; spermidine + H2O + O2 -> ?
Cofactors: 2,4,5-trihydroxyphenylalaninequinone (1.1 mol per mol of dimer)
Metals and ions: Ca2+ (tightly bound, proposed to occupy a second metal-binding site); copper (1.5 mol per mol of dimer)
KM: 0.0028 mM for histamine (pH 7.2, 37°C); 0.0034 mM for 1-Methylhistamine (pH 7.2, 37°C); 0.02 mM for putrescine (pH 7.2, 37°C); 0.03 mM for cadaverine (pH 7.2, 37°C); 0.11 mM for p-dimethylaminomethylbenzylamine (pH 7.2, 37°C); 0.13 mM for 1,3-diaminopropane (pH 7.2, 37°C); 0.15 mM for 1,6-diaminohexane (pH 7.2, 37°C); 0.63 mM for ethylenediamine (pH 7.2, 37°C); 1.1 mM for spermidine (pH 7.2, 37°C); 2.8 mM for L-Lysine methyl ester (pH 7.2, 37°C)
kcat: 6180 s-1 for 1-Methylhistamine (pH 7.2, 37°C); 7560 s-1 for ethylenediamine (pH 7.2, 37°C); 8340 s-1 for histamine (pH 7.2, 37°C); 11220 s-1 for spermidine (pH 7.2, 37°C); 17580 s-1 for 1,6-diaminohexane (pH 7.2, 37°C); 20700 s-1 for L-Lysine methyl ester (pH 7.2, 37°C); 27180 s-1 for cadaverine (pH 7.2, 37°C); 28500 s-1 for putrescine (pH 7.2, 37°C); 29220 s-1 for 1,3-diaminopropane (pH 7.2, 37°C); 32880 s-1 for p-dimethylaminomethylbenzylamine (pH 7.2, 37°C)
Specific activity: 1.1 µmol/min/mg
Source tissue: colon (ascending, descending and transverse); duodenum; ileocecum; ileum; jejunum; kidney; liver; placenta; prostate; rectum; stomach; vermiform appendix
Post-translational modification: glycoprotein (20-26% glycosylation per weight)
pH optimum: 7
pH range: 6.2-8.2 (pH 6.2: about 75% of maximal activity, pH 8.2: about 60% of maximal activity)
Cloning: overexpressed as a secreted enzyme under the control of a metallothionein promoter in Drosophila S2 cell culture
Purification: recombinant enzyme

Sekiguchi, Y.; Makita, H.; Yamamura, A.; Matsumoto, K. A thermostable histamine oxidase from Arthrobacter crystallopoietes KAIT-B-007 (2004), J. Biosci. Bioeng., 97, 104-110.
Organisms: Arthrobacter crystallopoietes, Arthrobacter crystallopoietes KAIT-B-007
Protein: KAIT-B-007 [Arthrobacter crystallopoietes, Arthrobacter crystallopoietes KAIT-B-007]
Substrates and products: 1-phenylethylamine + H2O + O2 -> 1-phenylethanal + NH3 + H2O2 (44% of the activity with histamine) [Arthrobacter crystallopoietes, Arthrobacter crystallopoietes KAIT-B-007]; agmatine + H2O + O2 -> ? (4% of the activity with histamine) [Arthrobacter crystallopoietes, Arthrobacter crystallopoietes KAIT-B-007]; butylamine + H2O + O2 -> butanal + NH3 + H2O2 (22% of the activity with histamine) [Arthrobacter crystallopoietes]; dopamine + H2O + O2 -> 2-(3,4-dihydroxyphenyl)ethanal + NH3 + H2O2 (51% of the activity with histamine) [Arthrobacter crystallopoietes]; hexylamine + H2O + O2 -> hexanal + NH3 + H2O2 (41% of the activity with histamine) [Arthrobacter crystallopoietes]; histamine + H2O + O2 -> (imidazol-4-yl)acetaldehyde + NH3 + H2O2 [Arthrobacter crystallopoietes, Arthrobacter crystallopoietes KAIT-B-007]; no activity with putrescine, cadaverine, spermine, and spermidine [Arthrobacter crystallopoietes, Arthrobacter crystallopoietes KAIT-B-007]; pentylamine + H2O + O2 -> pentanal + NH3 + H2O2 (32% of the activity with histamine) [Arthrobacter crystallopoietes]; propylamine + H2O + O2 -> propanal + NH3 + H2O2 (7% of the activity with histamine) [Arthrobacter crystallopoietes]; tryptamine + H2O + O2 -> 1H-indol-3-ylacetaldehyde + NH3 + H2O2 (15% of the activity with histamine) [Arthrobacter crystallopoietes]; tyramine + H2O + O2 -> 4-hydroxyphenylethanal + NH3 + H2O2 (36% of the activity with histamine) [Arthrobacter crystallopoietes, Arthrobacter crystallopoietes KAIT-B-007]
Metals and ions: copper (one atom of copper per mol of enzyme protein) [Arthrobacter crystallopoietes]; Cu2+ (a part of the apoenzyme is reconstituted in presence of Cu2+) [Arthrobacter crystallopoietes]; MgSO4 (10 mM, activation to 114% of control) [Arthrobacter crystallopoietes]
Inhibitors (-): 1,10-phenanthroline (10 mM, 47% inhibition) [Arthrobacter crystallopoietes]; 2-mercaptoethanol (10 mM, 26% inhibition) [Arthrobacter crystallopoietes]; 8-hydroxyquinoline (10 mM, 24% inhibition) [Arthrobacter crystallopoietes]; alpha,alpha'-dipyridyl (10 mM, 22% inhibition) [Arthrobacter crystallopoietes]; Diethyl dithiocarbamate (10 mM, 76% inhibition) [Arthrobacter crystallopoietes]; dithiothreitol (10 mM, 12% inhibition) [Arthrobacter crystallopoietes]; EDTA (10 mM, 18% inhibition) [Arthrobacter crystallopoietes]; hydrazine (10 mM, 95% inhibition) [Arthrobacter crystallopoietes]; Iproniazide (10 mM, 43% inhibition) [Arthrobacter crystallopoietes]; isoniazide (10 mM, 76% inhibition) [Arthrobacter crystallopoietes]; methylhydrazine (10 mM, complete inhibition) [Arthrobacter crystallopoietes]; N,N-diethyldithiocarbamate (the inactive enzyme is restored with Cu2+ to 65% of its initial activity) [Arthrobacter crystallopoietes]; phenylhydrazine (10 mM, complete inhibition) [Arthrobacter crystallopoietes]
KM: 0.51 mM for histamine (pH 7.0, 37°C) [Arthrobacter crystallopoietes]
Specific activity: 14.3 µmol/min/mg [Arthrobacter crystallopoietes]
Subunits: monomer (1 * 81000, SDS-PAGE) [Arthrobacter crystallopoietes]
Molecular weight: 81000 Da (gel filtration, native PAGE) [Arthrobacter crystallopoietes]
pH optimum: 9 [Arthrobacter crystallopoietes]
pH stability: 6-9 (37°C, 30 min, stable) [Arthrobacter crystallopoietes]
Thermal stability: 65 °C (10 min, stable) [Arthrobacter crystallopoietes]; 70 °C (10 min, 93% inactivation) [Arthrobacter crystallopoietes]
Names used: histamine oxidase [Arthrobacter crystallopoietes]

Asthir, B.; Duffus, C.M.; Smith, R.C.; Spoor, W. Diamine oxidase is involved in H2O2 production in the chalazal cells during barley grain filling (2002), J. Exp. Bot., 53, 677-682.
Organisms: Hordeum vulgare
Natural substrates and products: involvement of the enzyme in the supply of H2O2 to peroxidase-catalysed reactions in the chalazal cells during grain filling
Source tissue: caryopsis (activity increases steadily throughout grain developing); plant chalazal cell; vascular tissue
Names used: DAO; Diamine oxidase

Rea, G.; Metoui, O.; Infantino, A.; Federico, R.; Angelini, R. Copper amine oxidase expression in defense responses to wounding and Ascochyta rabiei invasion (2002), Plant Physiol., 128, 865-875.
Organisms: Cicer arietinum
Natural substrates and products: relevance of the enzyme as a H2O2-delivering system in wound response, as well as in the protection against fungal invasion
Substrates and products: 3,3'-diaminobenzidine + H2O + O2 -> ?
Inhibitors (-): 2-Bromoethylamine
Source tissue: cotyledon (wounding results in an increase in the steady-state level of the enzyme expression both locally and systemically); internode (wounding results in an increase in the steady-state level of the enzyme expression both locally and systemically)

Juda, G.A.; Shepard, E.M.; Elmore, B.O.; Dooley, D.M. A comparative study of the binding and inhibition of four copper-containing amine oxidases by azide: implications for the role of copper during the oxidative half-reaction (2006), Biochemistry, 45, 8788-8800.
Organisms: Arthrobacter globiformis, Komagataella pastoris, Pisum sativum, Homo sapiens
Protein: recombinant [Homo sapiens]
Substrates and products: 2-phenylethylamine + H2O + O2 -> 2-phenylethanal + NH3 + H2O2 [Arthrobacter globiformis]; 2-phenylethylamine + H2O + O2 <=> phenylacetaldehyde + NH3 + H2O2 [Komagataella pastoris]; benzylamine + H2O + O2 -> benzaldehyde + NH3 + H2O2 [Komagataella pastoris]; phenylethylamine + H2O + O2 <=> phenylacetaldehyde + NH3 + H2O2 [Komagataella pastoris]; putrescine + H2O + O2 -> ? [Homo sapiens, Pisum sativum]
Cofactors: 2,4,5-trihydroxyphenylalanine quinone (i.e. iminoquinone, content of 2,4,5-trihydroxyphenylalanine quinone per dimer is 1.4) [Homo sapiens, Arthrobacter globiformis]; 2,4,5-trihydroxyphenylalanine quinone (i.e. iminoquinone, content of 2,4,5-trihydroxyphenylalanine quinone per dimer is 1.6) [Komagataella pastoris]; 2,4,5-trihydroxyphenylalanine quinone (i.e. iminoquinone, content of 2,4,5-trihydroxyphenylalanine quinone per dimer is 1.8) [Pisum sativum]
Inhibitors (-): azide (noncompetitive with respect to oxidative half-reaction, noncompetitive with respect to reductive half-reaction) [Arthrobacter globiformis]; azide (partially competitive with respect to oxidative half-reaction, competitive with respect to reductive half-reaction) [Homo sapiens]; azide (mode of inhibition is dependent of azide concentration with respect to oxidative half-reaction, noncompetitive with respect to reductive half-reaction) [Komagataella pastoris]; azide (competitive with respect to oxidative half-reaction, noncompetitive with respect to reductive half-reaction) [Pisum sativum]
Ki: 18 mM for azide (30°C, pH 7.2, with respect to reductive half-reaction) [Arthrobacter globiformis]; 19 mM for azide (30°C, pH 7.2, with respect to oxidative half-reaction) [Arthrobacter globiformis]; 23 mM for azide (30°C, pH 7.0, with respect to oxidative half-reaction) [Komagataella pastoris]; 26 mM for azide (30°C, pH 7.0, with respect to reductive half-reaction) [Komagataella pastoris]; 31 mM for azide (30°C, pH 7.2, with respect to oxidative half-reaction) [Pisum sativum]; 37 mM for azide (30°C, pH 7.2, with respect to reductive half-reaction) [Homo sapiens]; 92 mM for azide (30°C, pH 7.2, with respect to oxidative half-reaction) [Homo sapiens]; 250 mM for azide (30°C, pH 7.2, with respect to reductive half-reaction) [Pisum sativum]
KM: 0.0015 mM for Phenylethylamine (30°C, pH 7.2) [Arthrobacter globiformis]; 0.014 mM for O2 (30°C, pH 7.2) [Homo sapiens]; 0.026 mM for putrescine (30°C, pH 7.2) [Homo sapiens]; 0.033 mM for O2 (30°C, pH 7.2) [Arthrobacter globiformis]; 0.039 mM for Phenylethylamine (30°C, pH 7.0) [Komagataella pastoris]; 0.041 mM for O2 (30°C, pH 7.0) [Komagataella pastoris]; 0.046 mM for O2 (30°C, pH 7.2) [Pisum sativum]; 0.424 mM for putrescine (30°C, pH 7.2) [Pisum sativum]
kcat: 0.308 s-1 for O2 (30°C, pH 7.2, per dimer) [Pisum sativum]; 4 s-1 for O2 (30°C, pH 7.2, per dimer) [Homo sapiens]; 7.9 s-1 for putrescine (30°C, pH 7.2, per dimer) [Homo sapiens]; 11.2 s-1 for 2-Phenylethylamine (30°C, pH 7.0, per dimer) [Komagataella pastoris]; 12.6 s-1 for O2 (30°C, pH 7.0, per dimer) [Komagataella pastoris]; 44 s-1 for 2-Phenylethylamine (30°C, pH 7.2, per dimer) [Arthrobacter globiformis]; 53 s-1 for O2 (30°C, pH 7.2, per dimer) [Arthrobacter globiformis]; 252 s-1 for putrescine (30°C, pH 7.2, per dimer) [Pisum sativum]
Source tissue: seedling [Pisum sativum]
Names used: AGAO [Arthrobacter globiformis]; PPLO [Komagataella pastoris]; PSAO [Pisum sativum]; rhDAO [Homo sapiens]

Stranska, J.; Sebela, M.; Tarkowski, P.; Rehulka, P.; Chmelik, J.; Popa, I.; Pec, P. Inhibition of plant amine oxidases by a novel series of diamine derivatives (2007), Biochimie, 89, 135-144.
Organisms: Pisum sativum
Substrates and products: putrescine + H2O + O2 -> ?
Inhibitors (-): N1,N2-bis(2-pyridinylmethyl)-1,2-ethanediamine (competitive); N1,N3-bis(2-pyridinylmethyl)-1,3-propanediamine; N1,N4-bis(2-pyridinylmethyl)-1,4-butanediamine; N1,N5-bis(2-pyridinylmethyl)-1,5-pentanediamine; N1,N6-bis(2-pyridinylmethyl)-1,6-hexanediamine; N1,N7-bis(2-pyridinylmethyl)-1,7-heptanediamine; N1,N8-bis(2-pyridinylmethyl)-1,8-octanediamine
Ki: 0.07 mM for N1,N8-bis(2-pyridinylmethyl)-1,8-octanediamine; 0.1 mM for N1,N2-bis(2-pyridinylmethyl)-1,2-ethanediamine; 0.1 mM for N1,N7-bis(2-pyridinylmethyl)-1,7-heptanediamine; 0.11 mM for N1,N4-bis(2-pyridinylmethyl)-1,4-butanediamine; 0.2 mM for N1,N3-bis(2-pyridinylmethyl)-1,3-propanediamine; 0.22 mM for N1,N5-bis(2-pyridinylmethyl)-1,5-pentanediamine; 0.25 mM for N1,N6-bis(2-pyridinylmethyl)-1,6-hexanediamine
Specific activity: 43.2 µmol/min/mg
Source tissue: seedling
Names used: Diamine oxidase; PSAO

Ochiai, Y.; Itoh, K.; Sakurai, E.; Adachi, M.; Tanaka, Y. Substrate selectivity of monoamine oxidase A, monoamine oxidase B, diamine oxidase, and semicarbazide-sensitive amine oxidase in COS-1 expression systems (2006), Biol. Pharm. Bull., 29, 2362-2366.
Organisms: Rattus norvegicus
Protein: Aoc1 (P36633) (nine-week-old male Wistar rats)
Substrates and products: benzylamine + O2 + H2O -> benzaldehyde + NH3 + H2O2; beta-phenylethylamine + O2 + H2O -> beta-phenylethanal + NH3 + H2O2; histamine + O2 + H2O -> (imidazol-4-yl)acetaldehyde + NH3 + H2O2 (DAO); tyramine + O2 + H2O -> 1H-indol-3-ylacetaldehyde + NH3 + H2O2
Inhibitors (-): clorgyline and deprenyl do not decrease DAO activity; Semicarbazide (very strong inhibition)
Specific activity: 0.00017 µmol/min/mg (substrate histamine, at low substrate concentration); 0.00037 µmol/min/mg (substrate beta-phenylethylamine, at high substrate concentration); 0.00074 µmol/min/mg (substrate tyramine, at high substrate concentration); 0.00075 µmol/min/mg (substrate benzylamine, at high substrate concentration); 0.00226 µmol/min/mg (substrate histamine, at high substrate concentration)
Cloning: expressed in COS-1 cells
Names used: DAO; Diamine oxidase

Bilkova, A.; Bezakova, L.; Bilka, F.; Psenak, M. An amine oxidase in seedlings of Papaver somniferum L (2005), Biol. Plant., 49, 389-394.
Organisms: Arthrobacter sp., Papaver somniferum, Pisum sativum
Substrates and products: 4-phenylbutylamine + H2O + O2 -> 4-phenylbutanal + NH3 + H2O2 (19.3% of the activity with cadaverine) [Pisum sativum]; 4-phenylbutylamine + H2O + O2 -> 4-phenylbutanal + NH3 + H2O2 (53.6% of the activity with tyramine) [Papaver somniferum]; 4-phenylbutylamine + H2O + O2 -> 4-phenylbutanal + NH3 + H2O2 (72.6% of the activity with tyramine) [Arthrobacter sp.]; benzylamine + H2O + O2 -> benzaldehyde + NH3 + H2O2 (15.3% of the activity with tyramine) [Papaver somniferum]; benzylamine + H2O + O2 -> benzaldehyde + NH3 + H2O2 (66.5% of the activity with cadaverine) [Pisum sativum]; benzylamine + H2O + O2 -> benzaldehyde + NH3 + H2O2 (88.5% of the activity with tyramine) [Arthrobacter sp.]; cadaverine + H2O + O2 -> ? [Pisum sativum]; cadaverine + H2O + O2 -> ? (12.0% of the activity with tyramine) [Papaver somniferum]; cadaverine + H2O + O2 -> ? (15.1% of the activity with tyramine) [Arthrobacter sp.]; dopamine + H2O + O2 -> 2-(3,4-dihydroxyphenyl)ethanal + NH3 + H2O2 (18.4% of the activity with cadaverine) [Pisum sativum]; dopamine + H2O + O2 -> 2-(3,4-dihydroxyphenyl)ethanal + NH3 + H2O2 (62.3% of the activity with tyramine) [Papaver somniferum]; dopamine + H2O + O2 -> 2-(3,4-dihydroxyphenyl)ethanal + NH3 + H2O2 (93.7% of the activity with tyramine) [Arthrobacter sp.]; pargyline + H2O + O2 -> ? (13.7% of the activity with tyramine) [Papaver somniferum]; pargyline + H2O + O2 -> ? (14.4% of the activity with tyramine) [Arthrobacter sp.]; pargyline + H2O + O2 -> ? (17.3% of the activity with cadaverine) [Pisum sativum]; putrescine + H2O + O2 -> ? (11.5% of the activity with tyramine) [Papaver somniferum]; putrescine + H2O + O2 -> ? (12.6% of the activity with tyramine) [Arthrobacter sp.]; putrescine + H2O + O2 -> ? (96.2% of the activity with cadaverine) [Pisum sativum]; tryptamine + H2O + O2 -> 1H-indol-3-ylacetaldehyde + NH3 + H2O2 (15.7% of the activity with cadaverine) [Pisum sativum]; tryptamine + H2O + O2 -> 1H-indol-3-ylacetaldehyde + NH3 + H2O2 (35.2% of the activity with tyramine) [Arthrobacter sp.]; tryptamine + H2O + O2 -> 1H-indol-3-ylacetaldehyde + NH3 + H2O2 (48.4% of the activity with tyramine) [Papaver somniferum]; tyramine + H2O + O2 -> 4-hydroxyphenylethanal + NH3 + H2O2 [Arthrobacter sp., Papaver somniferum]; tyramine + H2O + O2 -> 4-hydroxyphenylethanal + NH3 + H2O2 (19.1% of the activity with cadaverine) [Pisum sativum]
Metals and ions: Cu (contains Cu) [Arthrobacter sp., Papaver somniferum]; Cu (contains 0.00021 mg Cu/cm) [Pisum sativum]
Inhibitors (-): beta-hydroxyethylhydrazine (0.0033 mM, with 0.01 mM tyramine, 89.4% inhibition) [Arthrobacter sp.]; beta-hydroxyethylhydrazine (0.0033 mM, with 0.01 mM tyramine, 89.5% inhibition) [Papaver somniferum]; beta-hydroxyethylhydrazine (0.0033 mM, with 0.01 mM cadaverine, 85.5% inhibition) [Pisum sativum]; diethyldithiocarbamate (0.0033 mM, with 0.01 mM tyramine, 95.1% inhibition) [Arthrobacter sp.]; diethyldithiocarbamate (0.0033 mM, with 0.01 mM tyramine, 90.4% inhibition) [Papaver somniferum]; diethyldithiocarbamate (0.0033 mM, with 0.01 mM cadaverine, 91.2% inhibition) [Pisum sativum]; glutathione (0.0033 mM, with 0.01 mM tyramine, 35.2% inhibition) [Arthrobacter sp.]; glutathione (0.0033 mM, with 0.01 mM tyramine, 43.5% inhibition) [Papaver somniferum]; glutathione (0.0033 mM, with 0.01 mM cadaverine, 38.1% inhibition) [Pisum sativum]; Na2S2O3 (0.0033 mM, with 0.01 mM tyramine, 20.7% inhibition) [Arthrobacter sp.]; Na2S2O3 (0.0033 mM, with 0.01 mM tyramine, 21.5% inhibition) [Papaver somniferum]; Na2S2O3 (0.0033 mM, with 0.01 mM cadaverine, 18.2% inhibition) [Pisum sativum]; NaHSO3 (0.0033 mM, with 0.01 mM tyramine, 19.5% inhibition) [Arthrobacter sp.]; NaHSO3 (0.0033 mM, with 0.01 mM tyramine, 19.3% inhibition) [Papaver somniferum]; NaHSO3 (0.0033 mM, with 0.01 mM cadaverine, 21.1% inhibition) [Pisum sativum]; NaN3 (0.0033 mM, with 0.01 mM tyramine, 82.2% inhibition) [Arthrobacter sp.]; NaN3 (0.0033 mM, with 0.01 mM tyramine, 87.8% inhibition) [Papaver somniferum]; NaN3 (0.0033 mM, with 0.01 mM cadaverine, 85.6% inhibition) [Pisum sativum]
Specific activity: 12 µmol/min/mg [Papaver somniferum]
Source tissue: seedling [Pisum sativum, Arthrobacter sp., Papaver somniferum]
Subunits: x * 83000, SDS-PAGE [Papaver somniferum]
Molecular weight: 83000 Da (x * 83000, SDS-PAGE) [Papaver somniferum]